Reaction: 1-Acylglycerol (MNXM733607) + Carboxylate (MNXM739615) = Diacylglycerol (MNXM738569) + H2O (WATER)
Not balanced or not checked.
Compounds:
- 1-Acylglycerol (MNXM733607; keggC:C01885), C4H7O4*, charge 0, SMILES [*]C(=O)OCC(O)CO
- Carboxylate (MNXM739615; keggC:C00060), CO2*, charge -1, SMILES [*]C(=O)[O-]
- Diacylglycerol (MNXM738569; keggC:C00165), C5H6O5*2, charge 0, SMILES [*]C(=O)OCC(CO)OC([*])=O
- H2O (WATER; mnx:WATER), H2O, charge 0, SMILES [H]O[H]

The same reaction in each source database:
- KEGG: Diacylglycerol + H2O <=> 1-Acylglycerol + Carboxylate

Names: diacylglycerol acylhydrolase; triacylglycerol lipase; hormone-sensitive lipase
EC numbers: 3.1.1.3 (triacylglycerol lipase); 3.1.1.79 (hormone-sensitive lipase)
Source identifiers: KEGG R05209
MetaNetX MNXR147750
